A KEGG ortholog group

[Diseases]
* Meckel syndrome (H00261)
* Bardet-Biedl syndrome (H00418)
* Joubert syndrome and related disorders (H00530)
* Nephronophthisis (H00537)
* Senior-Loken syndrome (H00538)
* Leber congenital amaurosis (H00837)

[Functional classification]
* KEGG Orthology (KO) > Brite Hierarchies > Protein families: genetic information processing > Chromosome and associated proteins
* KEGG Orthology (KO) > Brite Hierarchies > Protein families: signaling and cellular processes > Cilium and associated proteins
* Chromosome and associated proteins > Eukaryotic type > Centrosome formation proteins > Pericentriolar materials (PCM) > Centriolar satellite
* Cilium and associated proteins > Primary cilia and associated proteins > Nephronophthisis-related proteins

The ortholog described above: centrosomal protein CEP290
KEGG ortholog K16533
Symbol: CEP290, NPHP6

[Genes in model organisms]
* Homo sapiens (human): CEP290
* Mus musculus (house mouse): Cep290
* Rattus norvegicus (rat): Cep290
* Danio rerio (zebrafish): cep290

[References]
* Stowe TR et al. The centriolar satellite proteins Cep72 and Cep290 interact and are required for recruitment of BBS proteins to the cilium. Mol Biol Cell 23:3322-35 (2012) doi:10.1091/mbc.E12-02-0134
* Kim J et al. CEP290 interacts with the centriolar satellite component PCM-1 and is required for Rab8 localization to the primary cilium. Hum Mol Genet 17:3796-805 (2008) doi:10.1093/hmg/ddn277
* Chang B et al. In-frame deletion in a novel centrosomal/ciliary protein CEP290/NPHP6 perturbs its interaction with RPGR and results in early-onset retinal degeneration in the rd16 mouse. Hum Mol Genet 15:1847-57 (2006) doi:10.1093/hmg/ddl107
